Pathway figure: A portion of the pantothenate and coenzyme A biosynthesis pathway rendered from YeastCyc and enriched with the annotated features and MS/MS (*) identified compound results
Paper: Global LC/MS Metabolomics Profiling of Calcium Stressed and Immunosuppressant Drug Treated Saccharomyces cerevisiae. Stefan Jenkins, et al. Metabolites. 2013 Dec;3(4):1102-1117. PMC3937837, F5

Caption: A portion of the pantothenate and coenzyme A biosynthesis pathway rendered from YeastCyc and enriched with the annotated features and MS/MS (*) identified compound results. The metabolites detected are highlighted inblue and accompanied by a heat strip that shows log2 normalized relative abundance, as detected per treatment condition; from left to right: calcium, red; CsA, orange; FK506, yellow; wild-type, grey. Boxes indicate gene/enzyme interaction nodes, which represent the genes described, but not depicted.
